A KEGG ortholog group

[Reactions catalysed]
  N-(5-Phospho-D-ribosyl)anthranilate <=> 1-(2-Carboxyphenylamino)-1-deoxy-D-ribulose 5-phosphate (R03509)

[Pathways]
  Phenylalanine, tyrosine and tryptophan biosynthesis (map00400)
  Metabolic pathways (map01100)
  Biosynthesis of secondary metabolites (map01110)
  Biosynthesis of amino acids (map01230)

[Modules]
  Tryptophan biosynthesis, chorismate => tryptophan (M00023)

[Functional classification]
  Enzymes > 5. Isomerases > 5.3  Intramolecular oxidoreductases > 5.3.1  Interconverting aldoses and ketoses, and related compounds > 5.3.1.24  this ortholog

Name of this ortholog: phosphoribosylanthranilate isomerase
KEGG ortholog K01817
Symbol: trpF
EC: 5.3.1.24

[Genes in model organisms]
  Saccharomyces cerevisiae (budding yeast): TRP1
  Arabidopsis thaliana (thale cress): PAI1, PAI3, PAI2
  Bacillus subtilis subsp. subtilis 168: trpF
  Oryza sativa japonica (Japanese rice): 4328957
  Pseudomonas aeruginosa PAO1: trpF
  Synechocystis sp. PCC 6803: trpF

[Cross-references]
  COG: COG0135
  GO: 0004640

[References]
  Li J et al. Arabidopsis phosphoribosylanthranilate isomerase: molecular genetic analysis of triplicate tryptophan pathway genes. Plant Cell 7:447-61 (1995) PMID:7773017
